D-ribitol-5-phosphate cytidylyltransferase (gene CRPPA, UniProt A4D126, HMDBP14173); also called 2-C-methyl-D-erythritol 4-phosphate cytidylyltransferase-like protein, Isoprenoid synthase domain-containing protein, hISPD

Organism: Homo sapiens
EC: 2.7.7.40
Specific function: Cytidylyltransferase required for protein O-linked mannosylation (PubMed:22522420, PubMed:27130732, PubMed:27601598, PubMed:26687144, PubMed:22522421, PubMed:26923585). Catalyzes the formation of CDP-ribitol nucleotide sugar from D-ribitol 5-phosphate (PubMed:27130732, PubMed:26687144, PubMed:26923585). CDP-ribitol is a substrate of FKTN during the biosynthesis of the phosphorylated O-mannosyl trisaccharide (N-acetylgalactosamine-beta-3-N-acetylglucosamine-beta-4-(phosphate-6-)mannose), a carbohydrate structure present in alpha-dystroglycan (DAG1), which is required for binding laminin G-like domain-containing extracellular proteins with high affinity (PubMed:27130732, PubMed:26687144, PubMed:26923585). Shows activity toward other pentose phosphate sugars and mediates formation of CDP-ribulose or CDP-ribose using CTP and ribulose-5-phosphate or ribose-5-phosphate, respectively (PubMed:26687144). Not Involved in dolichol production (PubMed:26687144).
Domains: IspD (PF01128), ISPD_C (PF18706)

Associated metabolites
ribose-5-phosphate

Pathways
Mannose type O-glycan biosynthesis (map00515); Pentose and glucuronate interconversions (map00040); protein glycosylation

Gene Ontology
Biological process: isoprenoid biosynthetic process; protein O-linked mannosylation; axon guidance
Cellular component: cytosol
Molecular function: D-ribitol-5-phosphate cytidylyltransferase activity; cytidylyltransferase activity; protein homodimerization activity

References
PMID 12690205, PMID 12853948, PMID 22522421, PMID 22522420, PMID 26923585, PMID 27130732, PMID 27601598, PMID 26687144, PMID 23217329, PMID 23288328, PMID 24120487, PMID 23390185, PMID 27234031